(2E,11Z,14Z,17Z)-eicosatetraenoyl-CoA + NADPH + H(+) = (11Z,14Z,17Z)-eicosatrienoyl-CoA + NADP(+)
Rhea reaction RHEA:39443

Left side:
- (2E,11Z,14Z,17Z)-eicosatetraenoyl-CoA [(2E,11Z,14Z,17Z)-icosatetraenoyl-CoA(4−)]: CHEBI:76456; formula C41H62N7O17P3S, charge -4; SMILES CC/C=C\C/C=C\C/C=C\CCCCCCC/C=C/C(=O)SCCNC(=O)CCNC(=O)[C@H](O)C(C)(C)COP(=O)([O-])OP(=O)([O-])OC[C@H]1O[C@@H](n2cnc3c(N)ncnc32)[C@H](O)[C@@H]1OP(=O)([O-])[O-]
- NADPH [NADPH(4−)]: CHEBI:57783; formula C21H26N7O17P3, charge -4; SMILES NC(=O)C1=CN([C@@H]2O[C@H](COP(=O)([O-])OP(=O)([O-])OC[C@H]3O[C@@H](n4cnc5c(N)ncnc54)[C@H](OP(=O)([O-])[O-])[C@@H]3O)[C@@H](O)[C@H]2O)C=CC1
- H(+) [hydron]: CHEBI:15378; formula H, charge 1; SMILES [H+]
Right side:
- (11Z,14Z,17Z)-eicosatrienoyl-CoA [(11Z,14Z,17Z)-icosatrienoyl-CoA(4−)]: CHEBI:74328; formula C41H64N7O17P3S, charge -4; SMILES CC/C=C\C/C=C\C/C=C\CCCCCCCCCC(=O)SCCNC(=O)CCNC(=O)[C@H](O)C(C)(C)COP(=O)([O-])OP(=O)([O-])OC[C@H]1O[C@@H](n2cnc3c(N)ncnc32)[C@H](O)[C@@H]1OP(=O)([O-])[O-]
- NADP(+) [NADP(3−)]: CHEBI:58349; formula C21H25N7O17P3, charge -3; SMILES NC(=O)c1ccc[n+]([C@@H]2O[C@H](COP(=O)([O-])OP(=O)([O-])OC[C@H]3O[C@@H](n4cnc5c(N)ncnc54)[C@H](OP(=O)([O-])[O-])[C@@H]3O)[C@@H](O)[C@H]2O)c1
Reaction SMILES (left to right): CC/C=C\C/C=C\C/C=C\CCCCCCC/C=C/C(=O)SCCNC(=O)CCNC(=O)[C@H](O)C(C)(C)COP(=O)([O-])OP(=O)([O-])OC[C@H]1O[C@@H](N2C=NC3=C2N=CN=C3N)[C@H](O)[C@@H]1OP(=O)([O-])[O-].NC(=O)C1=CN([C@@H]2O[C@H](COP(=O)([O-])OP(=O)([O-])OC[C@H]3O[C@@H](N4C=NC5=C4N=CN=C5N)[C@H](OP(=O)([O-])[O-])[C@@H]3O)[C@@H](O)[C@H]2O)C=CC1.[H+]>>CC/C=C\C/C=C\C/C=C\CCCCCCCCCC(=O)SCCNC(=O)CCNC(=O)[C@H](O)C(C)(C)COP(=O)([O-])OP(=O)([O-])OC[C@H]1O[C@@H](N2C=NC3=C2N=CN=C3N)[C@H](O)[C@@H]1OP(=O)([O-])[O-].NC(=O)C1=CC=C[N+]([C@@H]2O[C@H](COP(=O)([O-])OP(=O)([O-])OC[C@H]3O[C@@H](N4C=NC5=C4N=CN=C5N)[C@H](OP(=O)([O-])[O-])[C@@H]3O)[C@@H](O)[C@H]2O)=C1
Status: approved, chemically balanced.
Gene Ontology function: GO:0019166 trans-2-enoyl-CoA reductase (NADPH) activity
Specific form of: a long-chain (2E)-enoyl-CoA + NADPH + H(+) = a long-chain 2,3-saturated fatty acyl-CoA + NADP(+) (RHEA:87663)

Literature: PMID:12482854
